MNXR169359: reaction in the MetaNetX namespace

Reaction: all-trans-capsorubin = (5R,6S)-5,6-epoxi-capsanthin
Mass and charge balanced.

The same reaction in each source database:
- Rhea 49324: (5R,6S)-5,6-epoxi-capsanthin = all-trans-capsorubin
